2,3-bis(4-nitrophenyl)acrylonitrile
organism not stated, Comparative Toxicogenomics Database, MeSH C570603

2,3-bis(4-nitrophenyl)acrylonitrile affects the localization of protein:
- AHR (PMID 22197899)
